Relations of Homo sapiens MCM7 in Comparative Toxicogenomics Database, through Pathway Commons
Gene-to-gene relations here were derived automatically, often by joining two papers through a shared chemical. They need not mean that one gene acts on the other.

MCM7 has its expression controlled by EGF [PMID 24758408]; ERBB2 [PMID 25221644]; NOG [PMID 27188386]; RB1 [PMID 20473330]; TP53 [PMID 15016801].
MCM7 has its state changed by ABCC1 [PMID 12018890, 23052202, 26598702]; AQP9 [PMID 15336539, 16968895, 19100828, 23563754, 25953102, 26598702]; CSF3 [PMID 22940758, 26598702]; SLC2A1 [PMID 17064664, 26598702].
MCM7 is affected by 17beta-estradiol [PMID 16474171, 19167446, 24758408]; 2,3,7,8-tetrachlorodibenzodioxine [PMID 16611356, 21570461, 21802500, 22574217]; 2-(2-amino-3-methoxyphenyl)chromen-4-one [PMID 14516785]; 2-methylcholine [PMID 21179406]; 5-aza-2'-deoxycytidine [PMID 17630775]; 5-fluorouracil; Arsenic Trioxide [PMID 19364129, 26598702, 26705709]; Copper [PMID 20971185, 30911355]; Dasatinib [PMID 20579391]; Enterolactone [PMID 19167446]; GW 4064 [PMID 31437187]; Glyphosate [PMID 31295307]; N(alpha)-methyl-L-tryptophan [PMID 31054353]; PhIP [PMID 16120219]; Resveratrol [PMID 19167446, 23557933]; Selenium [PMID 19244175]; aflatoxin B1 [PMID 19770486, 22100608, 27153756]; all-trans-retinoic acid [PMID 16249480, 33167477]; antimycin A [PMID 33512557]; belinostat [PMID 19606018]; benzo[a]pyrene [PMID 16120219, 19770486, 20064835, 20097212, 21802500, 22342234 and 1 more]; benzo[a]pyrene diol epoxide I [PMID 20382639]; bisphenol A [PMID 16474171, 25181051, 26982218, 29275510, 30816183, 30903817 and 4 more]; bortezomib [PMID 17659339]; cadmium dichloride [PMID 24527689].
MCM7 is affected by calcitriol [PMID 21592394]; cannabidiol [PMID 36519830]; carbamazepine [PMID 24752500]; chelator [PMID 30911355]; cisplatin [PMID 27594783]; cobalt dichloride [PMID 19376846]; coumarin [PMID 35688186]; coumestrol [PMID 19167446]; cryptolepine [PMID 16120219]; curcumin [PMID 17198877]; cyclosporin A [PMID 20106945, 21632981, 25562108]; diallyl trisulfide [PMID 34995734]; diclofenac [PMID 24752500]; dorsomorphin [PMID 27188386]; doxorubicin [PMID 29803840]; etoposide [PMID 16120219]; fenpyroximate [PMID 33512557]; genistein [PMID 16474171]; isobutanol [PMID 29432896]; ivermectin [PMID 32959892]; lapatinib [PMID 25221644]; lead(0) [PMID 28903495]; lithium chloride [PMID 17440966]; mercury dibromide [PMID 26272509, 27188386]; methylmercury chloride [PMID 28001369].
MCM7 is affected by microcystin RR [PMID 19111056]; nickel atom [PMID 14575637]; niclosamide [PMID 29031202]; p-chloromercuribenzoic acid [PMID 26272509, 27188386]; palbociclib [PMID 20473330, 22869556]; paracetamol [PMID 22230336]; paraquat [PMID 34097952]; phenethyl isothiocyanate [PMID 26678675]; phenobarbital [PMID 19159669]; phenylmercury acetate [PMID 26272509, 27188386]; polychlorobiphenyl [PMID 16474171]; potassium dichromate [PMID 11678601]; propanal [PMID 26079696]; pyrimidifen [PMID 33512557]; quercetin [PMID 23727915]; ribonucleotide; silicon dioxide [PMID 25351596]; sodium arsenite [PMID 12760830, 16014739, 24516582, 34032870, 35314868]; sunitinib [PMID 31533062]; tamoxifen [PMID 15604281, 24758408]; tebufenpyrad [PMID 33512557]; tert-butyl hydroperoxide [PMID 15336504]; testosterone [PMID 21592394]; thapsigargin [PMID 19442820]; trichostatin A [PMID 14575637, 28542535].
MCM7 is affected by troglitazone [PMID 19140230, 28973697]; urethane [PMID 28818685]; valproic acid [PMID 23179753, 25979313, 27188386, 28001369, 29154799].